SynGO synapse annotation of Ina
Organism: Mus musculus
Type: Gene Ontology causal activity model
Rationale: Authors do not address the specific role of alpha-internexin but of neurofilaments, which are heteropolimers made up of NFL, NFM, NFH and alpha-internexin. They investigate the role of neurofilaments by creating a triple knockout mouse by knocking out alpha-internexin, NFH and NFL and address the role of these proteins in synaptic transmission. Tetanic stimulation of Schaffer-collateral pathway in slices induced LTP of fEPSPs in control but not knockout conditions, which suggest a role of these protein in synaptic transmission. Although this is not a direct confirmation of the function of alpha-internexin, the function of this protein is redundant with the function of neurofilaments.. Experimental description: From supplementary information: "Adult male or female mice of the C57BL/6J-rich strain, aged 3 - 12 months were used in all experiments"

Annotated activities:
1. activity of Ina [PMID 25869803]
   part of: postsynaptic modulation of chemical synaptic transmission (occurs in Schaffer collateral - CA1 synapse) [PMID 25869803]

Gene products: Ina